LOX: pathway-derived functional interactions
Reactome functional interaction network. Organism: Homo sapiens.

- LOX acts on [catalysis] ELN, FBLN5, MFAP2, MFAP5.
- LOX is acted on by [catalysis] BMP1, TLL1.
- LOX is acted on by [expression control] FOS, JUN.